D-alanine degradation in Escherichia coli (strain K12 / DH10B)

Class: Amino-acid degradation

Sub-pathway: NH(3) and pyruvate from D-alanine
Step 1 of 1: D-amino acid dehydrogenase, gene dadA (ECDH10B_1242), UniProt B1XA76, EC 1.4.99.-
  a D-alpha-amino acid + A + H2O = a 2-oxocarboxylate + AH2 + NH4(+) [RHEA:18125]
  Cofactors: FAD
  Function: Oxidative deamination of D-amino acids.
